Source: MiMeDB, the Microbial Metabolites Database

Reactions (main precursor => main product)
Dihydrotestosterone => 5a-Dihydrotestosterone sulfate; enzyme: sulfotransferase family, cytosolic, 1A, phenol-preferring, member 3; type: 5alpha-dihydrotestosterone sulfotransferase; found in 1 microbe; source VMH
Hydrogen Ion => 20a-Dihydroprogesterone; enzyme: aldo-keto reductase family 1, member C1; type: aldo-keto reductase family 1, member c1 (chlordecone reductase; source VMH

Subsystem: Steroid metabolism